nectriapyrone biosynthetic gene cluster (FunBGCs FBGC00336)

Organism: Pyricularia oryzae 70-15
Core enzymes: HR-PKS

Genes, in cluster order
- NEC2 (MGG_14657; XP_003718176.1): methyltransferase NEC2
- NEC1 (MGG_00806; XP_003718178.1): polyketide synthase NEC1

References: PMID 30443971, doi:10.1002/cbic.201800620